Cad96Ca
Organism: Drosophila melanogaster
Protein name: Tyrosine kinase receptor Cad96Ca

Ligands in cell-cell communication lists:
- BthD (Selenoprotein BthD): listed by FlyPhoneDB2; other; low rank; prediction
- CG30281: listed by FlyPhoneDB2; other; moderate rank; prediction
- CG9500: listed by FlyPhoneDB2; other; moderate rank; prediction
- Cad96Ca (Tyrosine kinase receptor Cad96Ca): listed by FlyPhoneDB2; other; high rank; annotation
- Vago (Protein Vago): listed by FlyPhoneDB2; other; low rank; prediction